# Ferricytochrome b5
KEGG compound C00996

Reactions
* NADH + 2 Ferricytochrome b5 <=> NAD+ + 2 Ferrocytochrome b5 + H+ (R00100, EC 1.6.2.2)
* CMP-N-acetylneuraminate + 2 Ferrocytochrome b5 + Oxygen + 2 H+ <=> CMP-N-glycoloylneuraminate + 2 Ferricytochrome b5 + H2O (R01115, EC 1.14.18.2)
* N-Acetylneuraminate + 2 Ferrocytochrome b5 + Oxygen + 2 H+ <=> N-Glycoloyl-neuraminate + 2 Ferricytochrome b5 + H2O (R01803, EC 1.14.18.2)
* Stearoyl-CoA + 2 Ferrocytochrome b5 + Oxygen + 2 H+ <=> Oleoyl-CoA + 2 Ferricytochrome b5 + 2 H2O (R02222, EC 1.14.19.1)
* Ferricytochrome b5 + Ascorbate <=> Monodehydroascorbate + Ferrocytochrome b5 + H+ (R03147)
* Linoleoyl-CoA + 2 Ferrocytochrome b5 + Oxygen + 2 H+ <=> gamma-Linolenoyl-CoA + 2 Ferricytochrome b5 + 2 H2O (R03814, EC 1.14.19.3)
* 4,4-Dimethyl-5alpha-cholest-7-en-3beta-ol + 2 Ferrocytochrome b5 + Oxygen + 2 H+ <=> 4alpha-Hydroxymethyl-4beta-methyl-5alpha-cholest-7-en-3beta-ol + 2 Ferricytochrome b5 + H2O (R04501, EC 1.14.18.9)
* 1-Alkyl-2-acylglycerophosphoethanolamine + 2 Ferrocytochrome b5 + Oxygen + 2 H+ <=> O-1-Alk-1-enyl-2-acyl-sn-glycero-3-phosphoethanolamine + 2 Ferricytochrome b5 + 2 H2O (R04571, EC 1.14.19.77)
* 4alpha-Hydroxymethyl-4beta-methyl-5alpha-cholest-7-en-3beta-ol + 2 Ferrocytochrome b5 + Oxygen + 2 H+ <=> 3beta-Hydroxy-4beta-methyl-5alpha-cholest-7-ene-4alpha-carbaldehyde + 2 Ferricytochrome b5 + 2 H2O (R05733, EC 1.14.18.9)
* 3beta-Hydroxy-4beta-methyl-5alpha-cholest-7-ene-4alpha-carbaldehyde + 2 Ferrocytochrome b5 + Oxygen + 2 H+ <=> 3beta-Hydroxy-4beta-methyl-5alpha-cholest-7-ene-4alpha-carboxylate + 2 Ferricytochrome b5 + H2O (R05734, EC 1.14.18.9)
* Linoleate + 2 Ferrocytochrome b5 + Oxygen + 2 H+ <=> Crepenynate + 2 Ferricytochrome b5 + 2 H2O (R05740, EC 1.14.19.39)
* Dihydroceramide + 2 Ferrocytochrome b5 + Oxygen + 2 H+ <=> N-Acylsphingosine + 2 Ferricytochrome b5 + 2 H2O (R06519, EC 1.14.19.17)
* Sphinganine + 2 Ferrocytochrome b5 + Oxygen + 2 H+ <=> Phytosphingosine + 2 Ferricytochrome b5 + H2O (R06525, EC 1.14.18.5)
* Dihydroceramide + 2 Ferrocytochrome b5 + Oxygen + 2 H+ <=> Phytoceramide + 2 Ferricytochrome b5 + H2O (R06526, EC 1.14.18.5)
* Lathosterol + 2 Ferrocytochrome b5 + Oxygen + 2 H+ <=> 7-Dehydrocholesterol + 2 Ferricytochrome b5 + 2 H2O (R07215, EC 1.14.19.20)
* Delta7-Avenasterol + 2 Ferrocytochrome b5 + Oxygen + 2 H+ <=> 5-Dehydroavenasterol + 2 Ferricytochrome b5 + 2 H2O (R07486, EC 1.14.19.20)
* Episterol + 2 Ferrocytochrome b5 + Oxygen + 2 H+ <=> 5-Dehydroepisterol + 2 Ferricytochrome b5 + 2 H2O (R07491, EC 1.14.19.20)
* 14-Demethyllanosterol + 6 Ferrocytochrome b5 + 3 Oxygen + 6 H+ <=> 4alpha-Methylzymosterol-4-carboxylate + 6 Ferricytochrome b5 + 4 H2O (R07509, EC 1.14.18.9)
* (9Z,12Z,15Z)-Octadecatrienoyl-CoA + 2 Ferrocytochrome b5 + Oxygen + 2 H+ <=> (6Z,9Z,12Z,15Z)-Octadecatetraenoyl-CoA + 2 Ferricytochrome b5 + 2 H2O (R07933, EC 1.14.19.3)
* NADPH + 2 Ferricytochrome b5 <=> NADP+ + 2 Ferrocytochrome b5 (R08539, EC 1.6.2.4)
* 4,4-Dimethyl-5alpha-cholest-7-en-3beta-ol + 6 Ferrocytochrome b5 + 3 Oxygen + 6 H+ <=> 3beta-Hydroxy-4beta-methyl-5alpha-cholest-7-ene-4alpha-carboxylate + 6 Ferricytochrome b5 + 4 H2O (R10057, EC 1.14.18.9)
* Eicosanoyl-CoA + Ferrocytochrome b5 + Oxygen + 2 H+ <=> (Z)-Icos-5-enoyl-CoA + Ferricytochrome b5 + 2 H2O (R10926, EC 1.14.19.10)
* Phytoceramide + 2 Ferrocytochrome b5 + Oxygen + 2 H+ <=> (2'R)-2'-Hydroxyphytoceramide + 2 Ferricytochrome b5 + H2O (R11001, EC 1.14.18.6)
* 1-Acyl-2-oleoyl-sn-glycero-3-phosphocholine + 2 Ferrocytochrome b5 + Oxygen + 2 H+ <=> 1-Acyl-2-[(12R)-12-hydroxyoleoyl]-sn-glycero-3-phosphocholine + 2 Ferricytochrome b5 + H2O (R11002, EC 1.14.18.4)
* Dihydroceramide + 2 Ferrocytochrome b5 + Oxygen + 2 H+ <=> (2'R)-2'-Hydroxydihydroceramide + 2 Ferricytochrome b5 + H2O (R11003, EC 1.14.18.7)
* N-Acylsphingosine + 2 Ferrocytochrome b5 + Oxygen + 2 H+ <=> (4E,8E)-Sphinga-4,8-dienine ceramide + 2 Ferricytochrome b5 + 2 H2O (R11005, EC 1.14.19.18)
* (4E,8E)-Sphinga-4,8-dienine ceramide + 2 Ferrocytochrome b5 + Oxygen + 2 H+ <=> (4E,8E,10E)-Sphinga-4,8,10-trienine ceramide + 2 Ferricytochrome b5 + 2 H2O (R11006, EC 1.14.19.19)
* Phytoceramide + 2 Ferrocytochrome b5 + Oxygen + 2 H+ <=> (4R,8E)-4-Hydroxysphing-8-enine ceramide + 2 Ferricytochrome b5 + 2 H2O (R11009, EC 1.14.19.29)
* Phytoceramide + 2 Ferrocytochrome b5 + Oxygen + 2 H+ <=> (4R,8Z)-4-Hydroxysphing-8-enine ceramide + 2 Ferricytochrome b5 + 2 H2O (R11010, EC 1.14.19.29)
* Palmitoyl-CoA + 2 Ferrocytochrome b5 + Oxygen + 2 H+ <=> (14E)-Hexadec-14-enoyl-CoA + 2 Ferricytochrome b5 + 2 H2O (R11011, EC 1.14.19.32)
* Palmitoyl-CoA + 2 Ferrocytochrome b5 + Oxygen + 2 H+ <=> (14Z)-Hexadec-14-enoyl-CoA + 2 Ferricytochrome b5 + 2 H2O (R11012, EC 1.14.19.32)
* Oleoyl-CoA + 2 Ferrocytochrome b5 + Oxygen + 2 H+ <=> Linoleoyl-CoA + 2 Ferricytochrome b5 + 2 H2O (R11043, EC 1.14.19.6)
* Palmitoleoyl-CoA + 2 Ferrocytochrome b5 + Oxygen + 2 H+ <=> (9Z,12Z)-Hexadeca-9,12-dienoyl-CoA + 2 Ferricytochrome b5 + 2 H2O (R11044, EC 1.14.19.6)
* 8,11,14-Eicosatrienoyl-CoA + 2 Ferrocytochrome b5 + Oxygen + 2 H+ <=> Arachidonyl-CoA + 2 Ferricytochrome b5 + 2 H2O (R11059, EC 1.14.19.44)
* (8Z,11Z,14Z,17Z)-Icosatetraenoyl-CoA + 2 Ferrocytochrome b5 + Oxygen + 2 H+ <=> (5Z,8Z,11Z,14Z,17Z)-Icosapentaenoyl-CoA + 2 Ferricytochrome b5 + 2 H2O (R11060, EC 1.14.19.44)
* (9Z,12Z,15Z,18Z,21Z)-Tetracosapentaenoyl-CoA + 2 Ferrocytochrome b5 + Oxygen + 2 H+ <=> (6Z,9Z,12Z,15Z,18Z,21Z)-Tetracosahexaenoyl-CoA + 2 Ferricytochrome b5 + 2 H2O (R11110, EC 1.14.19.3)
* (9Z,12Z,15Z,18Z)-Tetracosatetraenoyl-CoA + 2 Ferrocytochrome b5 + Oxygen + 2 H+ <=> (6Z,9Z,12Z,15Z,18Z)-Tetracosapentaenoyl-CoA + 2 Ferricytochrome b5 + 2 H2O (R11111, EC 1.14.19.3)
* Linoleoyl-[glycerolipid] + 2 Ferrocytochrome b5 + Oxygen + 2 H+ <=> Pinolenoyl-[glycerolipid] + 2 Ferricytochrome b5 + 2 H2O (R11644, EC 1.14.19.12)
* alpha-Linolenoyl-[glycerolipid] + 2 Ferrocytochrome b5 + Oxygen + 2 H+ <=> Coniferonoyl-[glycerolipid] + 2 Ferricytochrome b5 + 2 H2O (R11645, EC 1.14.19.12)
* Oleoyl-CoA + 2 Ferrocytochrome b5 + Oxygen + 2 H+ <=> (6Z,9Z)-Octadecadienoyl-CoA + 2 Ferricytochrome b5 + 2 H2O (R12167, EC 1.14.19.3)
* Icosenoyl-CoA + 2 Ferrocytochrome b5 + Oxygen + 2 H+ <=> (8Z,11Z)-Icosadienoyl-CoA + 2 Ferricytochrome b5 + 2 H2O (R12168, EC 1.14.19.3)
* (8Z,11Z)-Icosadienoyl-CoA + 2 Ferrocytochrome b5 + Oxygen + 2 H+ <=> (5Z,8Z,11Z)-Icosatrienoyl-CoA + 2 Ferricytochrome b5 + 2 H2O (R12169, EC 1.14.19.44)
* (11Z,14Z,17Z)-Icosatrienoyl-CoA + 2 Ferrocytochrome b5 + Oxygen + 2 H+ <=> (8Z,11Z,14Z,17Z)-Icosatetraenoyl-CoA + 2 Ferricytochrome b5 + 2 H2O (R12170, EC 1.14.19.3)
* (11Z,14Z)-Icosadienoyl-CoA + 2 Ferrocytochrome b5 + Oxygen + 2 H+ <=> 8,11,14-Eicosatrienoyl-CoA + 2 Ferricytochrome b5 + 2 H2O (R12171, EC 1.14.19.3)
* Palmitoyl-CoA + 2 Ferrocytochrome b5 + Oxygen + 2 H+ <=> Sapienoyl-CoA + 2 Ferricytochrome b5 + 2 H2O (R12172, EC 1.14.19.3)
* Palmitoyl-CoA + 2 Ferrocytochrome b5 + Oxygen + 2 H+ <=> Palmitoleoyl-CoA + 2 Ferricytochrome b5 + 2 H2O (R12173, EC 1.14.19.1)
* Linoleoyl-CoA + 2 Ferrocytochrome b5 + Oxygen + 2 H+ <=> (9Z,12Z,15Z)-Octadecatrienoyl-CoA + 2 Ferricytochrome b5 + 2 H2O (R12205, EC 1.14.19.-)
* 1-Hexacosanoyl-2-acyl-[phosphoglycerolipid] + 2 Ferrocytochrome b5 + Oxygen + 2 H+ <=> 1-[(17Z)-Hexacos-17-enoyl]-2-acyl-[phosphoglycerolipid] + 2 Ferricytochrome b5 + 2 H2O (R12233, EC 1.14.19.75)
* 1-Tetracosanoyl-2-acyl-[phosphoglycerolipid] + 2 Ferrocytochrome b5 + Oxygen + 2 H+ <=> 1-[(15Z)-Tetracos-15-enoyl]-2-acyl-[phosphoglycerolipid] + 2 Ferricytochrome b5 + 2 H2O (R12234, EC 1.14.19.75)
* Squalene + 2 Ferrocytochrome b5 + Oxygen + 2 H+ <=> (S)-2,3-Epoxysqualene + 2 Ferricytochrome b5 + H2O (R12355, EC 1.14.19.-)
* 24-Methylidenecycloartanol + 2 Ferrocytochrome b5 + Oxygen + 2 H+ <=> 4alpha-(Hydroxymethyl)-4beta,14alpha-dimethyl-9beta,19-cyclo-5alpha-ergost-24(24(1))-en-3beta-ol + 2 Ferricytochrome b5 + H2O (R12368, EC 1.14.18.10)
* 4alpha-(Hydroxymethyl)-4beta,14alpha-dimethyl-9beta,19-cyclo-5alpha-ergost-24(24(1))-en-3beta-ol + 2 Ferrocytochrome b5 + Oxygen + 2 H+ <=> 4alpha-Formyl-4beta,14alpha-dimethyl-9beta,19-cyclo-5alpha-ergost-24(24(1))-en-3beta-ol + 2 Ferricytochrome b5 + 2 H2O (R12369, EC 1.14.18.10)
* 4alpha-Formyl-4beta,14alpha-dimethyl-9beta,19-cyclo-5alpha-ergost-24(24(1))-en-3beta-ol + 2 Ferrocytochrome b5 + Oxygen + 2 H+ <=> 3beta-Hydroxy-4beta,14alpha-dimethyl-9beta,19-cyclo-5alpha-ergost-24(24(1))-en-4alpha-carboxylate + 2 Ferricytochrome b5 + H2O (R12370, EC 1.14.18.10)
* 24-Methylenelophenol + 2 Ferrocytochrome b5 + Oxygen + 2 H+ <=> 4alpha-(Hydroxymethyl)ergosta-7,24(24(1))-dien-3beta-ol + 2 Ferricytochrome b5 + H2O (R12372, EC 1.14.18.11)
* 4alpha-(Hydroxymethyl)ergosta-7,24(24(1))-dien-3beta-ol + 2 Ferrocytochrome b5 + Oxygen + 2 H+ <=> 4alpha-Formylergosta-7,24(24(1))-dien-3beta-ol + 2 Ferricytochrome b5 + 2 H2O (R12373, EC 1.14.18.11)
* 4alpha-Formylergosta-7,24(24(1))-dien-3beta-ol + 2 Ferrocytochrome b5 + Oxygen + 2 H+ <=> 3beta-Hydroxyergosta-7,24(24(1))-dien-4alpha-carboxylate + 2 Ferricytochrome b5 + H2O (R12374, EC 1.14.18.11)
* 24-Methylidenecycloartanol + 6 Ferrocytochrome b5 + 3 Oxygen + 6 H+ <=> 3beta-Hydroxy-4beta,14alpha-dimethyl-9beta,19-cyclo-5alpha-ergost-24(24(1))-en-4alpha-carboxylate + 6 Ferricytochrome b5 + 4 H2O (R12377, EC 1.14.18.10)
* 24-Methylenelophenol + 6 Ferrocytochrome b5 + 3 Oxygen + 6 H+ <=> 3beta-Hydroxyergosta-7,24(24(1))-dien-4alpha-carboxylate + 6 Ferricytochrome b5 + 4 H2O (R12378, EC 1.14.18.11)
* 24-Ethylidenelophenol + 6 Ferrocytochrome b5 + 3 Oxygen + 6 H+ <=> 4alpha-Carboxy-stigmasta-7,24(24(1))-dien-3beta-ol + 6 Ferricytochrome b5 + 4 H2O (R12379, EC 1.14.18.11)
* 4alpha-Methylzymosterol + 6 Ferrocytochrome b5 + 3 Oxygen + 6 H+ <=> 4alpha-Carboxy-5alpha-cholesta-8,24-dien-3beta-ol + 6 Ferricytochrome b5 + 4 H2O (R12403, EC 1.14.18.9)
* Linoleoyl-[glycerolipid] + 2 Ferrocytochrome b5 + Oxygen + 2 H+ <=> alpha-Linolenoyl-[glycerolipid] + 2 Ferricytochrome b5 + 2 H2O (R12416, EC 1.14.19.25)
* alpha-Linolenoyl-[glycerolipid] + 2 Ferrocytochrome b5 + Oxygen + 2 H+ <=> Stearidonoyl-[glycerolipid] + 2 Ferricytochrome b5 + 2 H2O (R13058, EC 1.14.19.47)
* Linoleoyl-[glycerolipid] + 2 Ferrocytochrome b5 + Oxygen + 2 H+ <=> gamma-Linolenoyl-[glycerolipid] + 2 Ferricytochrome b5 + 2 H2O (R13059, EC 1.14.19.47)

Pathways
* O-Antigen nucleotide sugar biosynthesis (map00541)

Cross-references
* CAS: 9035-39-6
* PubChem: 4242
